A pathway in Homo sapiens.

Steps of the pathway (the order is not curated; it follows the arrows of the diagram):
1. Neurotrophins modifies (NTRK1, NTRK2, NTRK3)
2. (NTRK1, NTRK2, NTRK3) leads to PI3K
3. PI3K leads to PIP3
4. PIP3 leads to AKT (AKT1)
5. AKT (AKT1) inhibits GSK3B
6. GSK3B inhibits MAPT
7. GSK3B inhibits CRMP2 (DPYSL2)
8. MAPT leads to MT stability
9. CRMP2 (DPYSL2) leads to MAP1B
10. CRMP2 (DPYSL2) inhibits MAPRE1
11. CRMP2 (DPYSL2) leads to MT polymerization
12. MAP1B leads to MAP1B (dashed line)
13. MAP1B leads to CLIP (CLIP1)
14. CLIP (CLIP1) leads to Microtubule (dashed line)
15. Microtubule leads to CLIP (CLIP1) (dashed line)
16. GNAQ leads to DVL1
17. DVL1 inhibits GSK3B
18. ERK (EPHB2) leads to MAPKAPK2
19. MAPKAPK2 inhibits GSK3B
20. SPRED1 inhibits TESK (TESK2)
21. TESK (TESK2) inhibits TAOK (TAOK1)
22. TESK (TESK2) inhibits CFL (CFL2)
23. TAOK (TAOK1) leads to MARK (MARK1)
24. MARK (MARK1) inhibits MAPT
25. CDC42 leads to PAR6 (PARD6A)
26. ROCK (ROCK1) leads to PTEN
27. PTEN inhibits PIP3
28. (PKC (PRKCA), PAR6 (PARD6A), PAR3 (F2RL2)) inhibits MARK2
29. MARK2 inhibits MAPT
30. RAC1 leads to PAR3 (F2RL2)
31. LIMK (LIMK1) inhibits CFL (CFL2)
32. LIMK (LIMK1) inhibits TPPP
33. TPPP leads to MT stability
34. PIP3 leads to LL5b (PHLDB2)
35. LL5b (PHLDB2) leads to MT stability
36. RHO leads to DIAPH1
37. DIAPH1 leads to DIAPH1 (dashed line)
38. PRKACA inhibits STMN1
39. STMN1 leads to MT catastrophe
40. PAK (PAK1) inhibits STMN1
41. ICIS leads to MCAK (KIF2C)
42. MCAK (KIF2C) leads to +/- end destabilizing
43. CDK1 inhibits MCAK (KIF2C)
44. (MAPRE1, APC, DIAPH1) leads to MT stability
45. ERK (EPHB2) inhibits STMN1
46. CAMK (CAMK4) inhibits STMN1
47. XMAP215 leads to + end growth promoting
48. STAT3 inhibits STMN1
49. AURKB inhibits STMN1
50. AURKB inhibits MCAK (KIF2C)
51. CLASP (CLASP1) leads to MT stability
52. CLIP (CLIP1) leads to CLIP (CLIP1) (dashed line)
53. CLIP (CLIP1) leads to Delivery to MT plus ends (dashed line)
54. Delivery to MT plus ends leads to SRC
55. Delivery to MT plus ends leads to ABL1
56. SRC leads to TIAM1
57. TIAM1 leads to RAC1
58. ABL1 leads to TRIO
59. TRIO leads to RHO
60. TRIO leads to RAC1
61. (RhoGEF, RHO) leads to RHO
62. RHO leads to Focal adhesion
63. GNAQ leads to "Dynamic microtubules"
64. "Dynamic microtubules" inhibits RHO
65. "Dynamic microtubules" leads to Focal adhesion

Also drawn, without a connecting line: CLIP (CLIP1); LPR (PTPRA); MAPRE1; CLASP (CLASP1); APC

Gene products (48): RHO, MAPT, PHLDB2, TPPP, LIMK1, TESK2, MAPKAPK2, DVL1, PRKCA, PARD6A, TAOK1, SPRED1, ROCK1, RAC1, MARK1, CFL2, GSK3B, MARK2, F2RL2, PTEN, AKT1, EPHB2, CDC42, GNAQ, WNT3A, PTPRA, STAT3, STMN1, PAK1, PRKACA, AURKB, CAMK4, CDK1, KIF2C, ABL1, TRIO, TIAM1, SRC, CLASP1, CLIP1, MAP1B, DPYSL2, MAPRE1, APC, DIAPH1, NTRK1, NTRK2, NTRK3

Small molecules: PIP3 (CHEBI:16618)

Pathway name: Microtubule cytoskeleton regulation
Organism: Homo sapiens. WikiPathways WP2038.
Classified as: cell-extracellular matrix signaling pathway

Microtubules (MTs) are essential for vesicle transport, cellular polarity and the segregation of chromosomes during mitosis. 
MTs are dynamic, undergoing assembly and depolymerization (primarily at the "plus end") by processes actively regulated by signaling pathways. The tubulin dimers that constitute MTs (depicted in green) are bound and sequestered by stathmin (STMN1), enhancing MT dynamics by increasing rapid depolymerization (a.k.a., "MT catastrophe"). 

MT dynamics are also enhanced by collapsin response mediator protein (CRMP2), which increases MT growth by promoting the addition of tubulin dimers onto microtubule plus ends. Other proteins that associate with assembled MTs include those that stabilize MTs (e.g. tau or MAPT), those that promote assembly (e.g., XMAP215), and those that maintain MTs in a dynamic state (e.g., MAP1B). Complexes between the adenomateous polyposis coli (APC) protein and plus end binding proteins (e.g., EB1) stabilize MTs by increasing the duration of the MT elongation phase. MT instability is promoted by several nonmotile kinesins from the kinesin-13 family, e.g., the mitotic centromere associated kinesin, MCAK, by accelerating the transition to catastrophe by weakening the lateral interactions between the protofilaments.

Upstream from these processes, major signaling pathways act to regulate MT dynamics, e.g., those converging on GSK3B, a kinase which targets tau and CRMP2.

Reference: https://www.cellsignal.com/contents/science-pathway-research-cytoskeletal/regulation-of-microtubule-dynamics-signaling-pathway/pathways-micro

Proteins on this pathway have targeted assays available via the CPTAC Assay Portal

Diagram labels: Plus end proteins; Minus end; Plus end
References:
- Anitei M et al. (2011) Bridging membrane and cytoskeleton dynamics in the secretory and endocytic pathways. Nat Cell Biol. PMID 22193159
- Etienne-Manneville S (2010) From signaling pathways to microtubule dynamics: the key players. Curr Opin Cell Biol. PMID 20031384